Organism: Arabidopsis thaliana
EC: 2.5.1.48

## Reactions catalysed
O-Phosphohomoserine + L-Cysteine => L-Cystathionine + Phosphate

## Function
Catalyzes the first committed step of methionine (Met) biosynthesis. Catalyzes the formation of L-cystathionine from homoserine esters and L-cysteine, via a gamma-replacement reaction. Substrate preference for cystathionine synthesis is O-phospho-L-homoserine (OPH) > O(4)-succinyl-L-homoserine (OSH) >> O-acetyl-L-homoserine (OAH). Is able, at extremely low rate, to catalyze a gamma-elimination of OPH in the absence of cysteine to produce inorganic phosphate (Pi), 2-oxobutanoate and ammonia.

Enzyme or complex: Cystathionine gamma-synthase 1, chloroplastic (CGS1, UniProt P55217)